Target: protein tyrosine phosphatase non-receptor type 11
Class: enzyme
Family: Protein tyrosine phosphatases non-receptor type (PTPN)
Genes: human PTPN11

Ligands:
migoprotafib (allosteric modulator, inhibition; pIC50 6.8; human; PMID 37774359)
migoprotafib (allosteric modulator, inhibition; pIC50 9.0; human; PMID 37774359)
batoprotafib (inhibitor, inhibition; pIC50 8.0; human; PMID 32910655)
compound 1 [PMID: 19233845] (inhibitor, inhibition, non-selective; pKi 6.2; human; PMID 19233845)
vociprotafib (inhibitor, inhibition; human)